Organism: Homo sapiens

Steps (the source gives no order; links and order are inferred where one step's product is used by another):

(1) Complex assembly
alpha4/beta7 Integrin [integral to membrane] + MAdCAM-1 (MADCAM1) → alpha4/beta7 Integrin/MAdCAM-1 [integral to membrane]
Enzyme or catalyst: RhoA/GTP {active}
Where:
  alpha4/beta7 Integrin = complex of alpha4 Integrin (ITGA4), beta7 Integrin (ITGB7)
  alpha4/beta7 Integrin/MAdCAM-1 = complex of alpha4 Integrin (ITGA4), beta7 Integrin (ITGB7), MAdCAM-1 (MADCAM1)
  RhoA/GTP {active} = complex of GTP, RHOA
Evidence (PubMed): 9233649, 9655832, 7687523, 7511642, 10508262, 8912000
Followed by: cell adhesion

(2) Complex assembly
alpha4/beta7 Integrin [integral to membrane] + paxillin (PXN) [cytoplasm] → alpha4/beta7 Integrin/Paxillin [integral to membrane]
Where:
  alpha4/beta7 Integrin/Paxillin = complex of alpha4/Paxillin, beta7 Integrin (ITGB7)
Evidence (PubMed): 10781578
Followed by: step 3

(3) Complex assembly
alpha4/beta7 Integrin/Paxillin [integral to membrane] + VCAM1 [cytoplasm] → alpha4/beta1 Integrin/Paxillin/VCAM1 [integral to membrane]
Where:
  alpha4/beta1 Integrin/Paxillin/VCAM1 = complex of alpha4/Paxillin, beta1 integrin (ITGB1), VCAM1
Evidence (PubMed): 16670268, 7689608, 7507598

(4)
FAK (PTK2) → FAK (PTK2) {active, O4'-phospho-L-tyrosine}
Compartment: cytoplasm
Enzyme or catalyst: alpha4/beta7 Integrin [integral to membrane]
Evidence (PubMed): 8634433

Genes (8): ITGA4, ITGB1, ITGB7, MADCAM1, PTK2, PXN, RHOA, VCAM1

Pathway: a4b7 Integrin signaling
NCI-Nature Pathway Interaction Database a4b7_pathway

Outcomes:
- cell adhesion: activated by: alpha4/beta7 Integrin/MAdCAM-1